Tsc22d2 (MGI:MGI:1919283)
Organism: Mus musculus
Type: Gene Ontology causal activity model

Annotated activities:
- Tsc22d2 acts causally upstream of or within response to osmotic stress (occurs in metanephros) [direct assay: PMID 17147695]